UDP-α-D-galacturonate biosynthesis I (from UDP-D-glucuronate)

Organisms with evidence: Populus trichocarpa, Arabidopsis thaliana
Source: PlantCyc 17.0

Identifier: PWY-4861
Pathway class: UDP-sugar Biosynthesis
Linked pathways: UDP-α-D-galacturonate -> homogalacturonan biosynthesis; UDP-α-D-glucuronate -> UDP-α-D-xylose biosynthesis
References: PMID 15247385, 192218, 15563616, 11554483

Summary:
General Information: Galacturonate (GalA) is a major sugar residue of plant polysaccharides and a minor component of some plant arabinogalactan proteins [PMID 8727785]. GalA is also found in various cell-surface polysaccharides of different Gram-negative and Gram-positive bacteria (for review, see [PMID 15563616]). The incorporation of GalA into those polysaccharides is performed by transfer of the GalA residue from its activated nucleotide-sugar form: UDP-α-D-galacturonate (UDP-GalA). This nucleotide sugar is formed through the conversion of UDP-α-D-glucuronate (UDP-GlcA) to UDP-GalA by a nucleotide-sugar 4-epimerase. For some plants, the UDP-α-D-glucuronate biosynthesis (from myo-inositol) leading to the formation of UDP-GlcA from myo-inositol was shown to be a major source of UDP-GalA. However, myo-inositol is not always a quantitatively important source of carbon for cell wall uronide and pentose units.

Steps:
1. UDP-α-D-glucuronate <=> UDP-α-D-galacturonate (EC 5.1.3.6; UDP-GLUCURONATE-4-EPIMERASE-RXN)
   enzyme: UDP-D-glucuronate 4-epimerase [Arabidopsis thaliana], gene not recorded; evidence: PMID 15563616. Note: This Arabidopsis thaliana enzyme (UGlcAE1) catalyzes the epimerization of UDP-α-D-glucuronate (UDP-GlcA) to UDP-α-D-galacturonate (UDP-GalA). The dimeric protein is encoded by the GAE4 gene. Expression of the full-length gene in E.colifails to produce an active enzyme. It was postulated that the hydrophobic putative N-terminal transmembrane domain results in un- or misfolding of the protein in inclusion bodies. A partially purified recombinant UGlcAE1Δ1-64, lacking the transmembrane domain, however, could be expressed in E.coli and was shown to have a UDP-GlcA 4-epimerase catalytic activity. The reaction is reversible, but favours the formation of UDP-GalA over UDP-GlcA with an equilibrium constant of approximately 1.9. The enzyme does not require NAD+ or metal ions for activity, and maintains maximum activity in the presence of EDTA. The enzyme has a broad pH range (6.4 to 8.2) centered around 7.4-7.6. Activity is completely abolished at pH values lower than 4 and higher than 9.5 in phosphate buffer. The temperature range is also broad with enzyme activity between 25dC and 55dC with maximal activity between 30dC and 42dC. UDP-glucose and UDP-galactose had no inhibitory effect while UDP-xylose, UDP-arabinose and UDP were strong inhibitors.
   enzyme: UDP-glucuronate 4-epimerase [Arabidopsis thaliana], encoded by GAE1 (AT4G30440); evidence: PMID 15247385. Note: The Arabidopsis thaliana gene GAE1 was heterologously expressed in the yeast Pichia pastoris. Crude extracts of the recombinant yeast were shown to catalyze the 4-epimerization of UDP-glucuronate and UDP-galacturonate.

Genes (1): GAE1
